Relations of Homo sapiens PRPF40A in Comparative Toxicogenomics Database, through Pathway Commons
This database curates links between chemicals and genes. Its gene-to-gene pairs are inferred by rule, often only because both genes are linked to the same chemical, so the cited papers may not show a direct effect.

PRPF40A has its state changed by OGA.
PRPF40A is affected by Bisphenol B [PMID 34186270]; FR900359 [PMID 37730182]; Selenium [PMID 19244175]; Vitamin E [PMID 19244175]; aflatoxin B1 [PMID 27153756]; all-trans-retinoic acid [PMID 15498508]; aristolochic acid A [PMID 33212167]; bisphenol A [PMID 31601247]; caffeine [PMID 35688186]; coumarin [PMID 35688186]; daidzein [PMID 27424125]; daidzein 7-O-beta-D-glucoside [PMID 27424125]; dicrotophos [PMID 28302478]; doxorubicin [PMID 29803840]; enzyme inhibitor [PMID 23301498]; fulvestrant [PMID 31601247]; genistein [PMID 27424125]; genistein 7-O-beta-D-glucoside [PMID 27424125]; glycitein [PMID 27424125]; glycitin [PMID 27424125]; hexadecanoic acid [PMID 28073184]; hinokiflavone [PMID 28884683]; ivermectin [PMID 32959892]; kojic acid [PMID 16595896]; lead(0) [PMID 19921347].
PRPF40A is affected by methylmercury chloride [PMID 28001369]; progesterone [PMID 18037150]; ribonucleotide; tamibarotene [PMID 15498508]; tamoxifen [PMID 14699072]; valproic acid [PMID 23179753, 27188386, 28001369, 29154799].